Reaction: a 5-methylhexanoyl-[acp] (MNXM1133898) + H(+) (MNXM1) + a malonyl-[acp] (MNXM731939) = a 6-methyl-3-oxoheptanoyl-[acp] (MNXM1133917) + CO2 (MNXM13) + a soluble [acyl-carrier protein] (MNXM740695)
Mass and charge balanced.

The same reaction in each source database:
- MetaCyc: a 5-methylhexanoyl-[acp] + a malonyl-[acp] + H+ => a 6-methyl-3-oxoheptanoyl-[acp] + CO2 + a soluble [acyl-carrier protein]

Names: beta-ketoacyl-[acyl-carrier-protein] synthase II
EC numbers: 2.3.1.179 (beta-ketoacyl-[acyl-carrier-protein] synthase II)
Source identifiers: MetaCyc RXN-21680
MetaNetX MNXR193326
